Organism: Homo sapiens
Category: Signaling

## Proteins
1-phosphatidylinositol 4,5-bisphosphate phosphodiesterase beta-2 (PLCB2, Q00722)

Pathway: PI3K/Akt/mTOR (PW122335)